Organism: Geobacter metallireducens (strain ATCC 53774 / DSM 7210 / GS-15)

Member: 2-dehydro-3-deoxyphosphooctonate aldolase, gene kdsA (Gmet_1277), UniProt Q39W61, EC 2.5.1.55
  D-arabinose 5-phosphate + phosphoenolpyruvate + H2O = 3-deoxy-alpha-D-manno-2-octulosonate-8-phosphate + phosphate [RHEA:14053]
  Location: Cytoplasm
  Evidence for the pathway: by sequence model
Member: 3-deoxy-manno-octulosonate cytidylyltransferase, gene kdsB (Gmet_1275), UniProt Q39W63, EC 2.7.7.38
  3-deoxy-alpha-D-manno-oct-2-ulosonate + CTP = CMP-3-deoxy-beta-D-manno-octulosonate + diphosphate [RHEA:23448]
  Location: Cytoplasm
  Evidence for the pathway: by sequence model

Pathway: lipopolysaccharide biosynthesis (bacterial outer membrane biogenesis) in Geobacter metallireducens (strain ATCC 53774 / DSM 7210 / GS-15).
